Organism: Escherichia coli K-12 MG1655
General function: translation
Specific function: The binding site for several of the GTPase factors involved in protein synthesis (IF-2, EF-Tu, EF-G and RF3). Is thus essential for accurate translation. Deletion of 1 of the L12 dimers from the ribosome (by deleting the binding site on L10) leads to decreased IF-2 association with the 70S ribosome and decreased stimulation of the GTPase activity of EF-G.

## Gene Ontology
Function: cytosolic large ribosomal subunit; structural constituent of ribosome; translation

Protein: 50S ribosomal protein L7/L12 (rplL, b3986, UniProt P0A7K2)